p-Benzosemiquinone (cpd19022) in ModelSEED biochemistry

formula C6H5O2, charge 0, mass 109.0; SMILES O=C1C=C[C](O)C=C1; InChIKey XLHUBROMZOAQMV-UHFFFAOYSA-N

Synonyms: (4-hydroxyphenyl)oxidanyl; 1,4-benzosemiquinone; 1-hydroxy-4-oxocyclohexa-2,5-dien-1-yl; 4-Hydroxyphenoxy radical; 4-benzosemiquinone; 4-hydroxyphenyloxyl; para-benzosemiquinone; benzosemiquinone

KEGG C02389; MetaCyc BENZOSEMIQUINONE; ChEBI 17977

Formed in:
- O2 + 4 Quinol => 2 H2O + 4 p-Benzosemiquinone (rxn36752, EC 1.10.3.2)
- O2 + H+ + Quinol + Methane => H2O + Methanol + p-Benzosemiquinone (rxn37114, EC 1.14.18.3)
- O2 + 4 Catechol + Quinol => 2 H2O + H+ + 5 p-Benzosemiquinone (rxn39004, EC 1.10.3.2)
Consumed in:
- Quinate + p-Benzosemiquinone <=> H+ + Quinol + 5-Dehydroquinate (rxn35593, EC 1.1.5.8)
- Reduced nicotinamide riboside + p-Benzosemiquinone <=> Quinol + N-Ribosylnicotinamide (rxn35609, EC 1.10.99.2)
- H2O + Phenylacetyl-CoA + 2 p-Benzosemiquinone <=> 2 H+ + 2 Quinol + Phenylglyoxylyl-CoA (rxn35636, EC 1.17.5.1)
- 2 H2S2O3 + p-Benzosemiquinone <=> H+ + Quinol + Tetrathionate (rxn35652, EC 1.8.5.2)
- L-Malate + p-Benzosemiquinone <=> Oxaloacetate + H+ + Quinol (rxn36758, EC 1.1.5.4)
- NADPH + p-Benzosemiquinone <=> NADP + Quinol (rxn36784, EC 1.6.5.2)
- NADH + p-Benzosemiquinone <=> NAD + Quinol (rxn36785, EC 1.6.5.2)
- Shikimate + p-Benzosemiquinone <=> H+ + Quinol + 3-Dehydroshikimate (rxn37548, EC 1.1.5.8)
- S-Dihydroorotate + p-Benzosemiquinone <=> H+ + Orotate + Quinol (rxn39000, EC 1.3.5.2)
- 2 NADH + p-Benzosemiquinone => 2 NAD + H+ + Quinol (rxn39005, EC 1.6.99.5)
- Glycerol-3-phosphate + p-Benzosemiquinone <=> H+ + Glycerone-phosphate + Quinol (rxn39010, EC 1.1.5.3)